Pathway figure: Mechanisms of action of lactic acid bacteria via extrinsic and intrinsic pathways of apoptosis
Paper: Emerging roles of lactic acid bacteria in protection against colorectal cancer. Li Zhong, et al. World J Gastroenterol. 2014 Jun 28;20(24):7878-7886. PMC4069315, F1
Possible Homo sapiens genes, matched automatically to the figure's text: FAS, TNF, BAK1

Caption: Potential mechanisms of action of lactic acid bacteria via extrinsic and intrinsic pathways of apoptosis[,]. The apoptosis signaling pathways can be activated by lactic acid bacteria (LAB) through the extrinsic and intrinsic pathways. The extrinsic pathway engages Fas/tumor necrosis factor receptors or other factors to induce caspase related pathway. The intrinsic pathway requires mitochondrial localization and activation of Bax and Bak that can be prevented by anti-apoptotic Bcl-2 family proteins or pharmacologic inhibitors. LAB enhanced the apoptosis induction capacity of 5-fluorouracil (5-FU) and induced the activation of autophagic cell death promoted directly by the induction of Beclin-1 and GRP78, as well as indirectly through the induction of Bcl-2 and Bak. LAB may act to prevent cancer via downregulating nuclear factor-kappaB (NF-κB)-dependent gene products which regulate cell proliferation (Cox-2, cyclin D1) and survival (Bcl-2, Bcl-xL).
